Reaction: NADPH + IDH1 + 5-[(5-Oxo-2-thioxoimidazolidin-4-ylidene)methyl]pyridin-2-one <-> Enzyme-Ligand-Inhibitor complex (SABIO-RK)
MetaNetX Reaction: MNXR172954